Protein-Amino-Acids (cpd27927) in ModelSEED biochemistry

formula C2H3NOR3, charge 1; SMILES *[NH2+]C(*)C(*)=O

Synonyms: a [protein]-amino acid; a peptidyl amino acid; an amino acid within a protein

MetaCyc Protein-Amino-Acids

Consumed in:
- H2O + Protein-Amino-Acids <=> L-2-AMINO-ACID + Peptides (rxn18069, EC 3.4.17.16)
- H2O + Protein-Amino-Acids <=> Basic-Amino-Acids + Peptides (rxn20061, EC 3.4.17.3)